MNXR177781: RXN1F-143.c

Reaction: gibberellin A12 + O2 = gibberellin A53 + H2O
Not balanced or not checked.
Compounds:
- gibberellin A12 (MNXM496901; chebi:58627), C20H26O4, charge -2, SMILES C=C1C[C@]23C[C@H]1CC[C@H]2[C@]1(C)CCC[C@@](C)(C(=O)[O-])[C@H]1[C@@H]3C(=O)[O-]
- O2 (MNXM735438; chebi:15379), O2, charge 0, SMILES O=O
- gibberellin A53 (MNXM734814; chebi:143954), C20H26O5, charge -2, SMILES C=C1C[C@]23C[C@@]1(O)CC[C@H]2[C@]1(C)CCC[C@@](C)(C(=O)[O-])[C@H]1[C@@H]3C(=O)[O-]
- H2O (WATER; mnx:WATER), H2O, charge 0, SMILES [H]O[H]

The same reaction in each source database:
- ModelSEED rxn26502 (RXN1F-143.c): O2 + 2 H+ + Gibberellin A12 = H2O + Gibberellin A53
